Caption: Structural overview of ethylene biosynthesis. The amino acid methionine is converted to S-adenosyl-L-methionine (SAM) by SAM-synthetase (SAMS), a reaction that requires ATP. SAM is then converted to ACC by ACC synthase (ACS), in a reaction that cleaves off a 5′methylthioadenosine (MTA). MTA is recycled back to methionine through a series of intermediate steps, known as the Yang cycle or Methionine Salvage Pathway. In the presence of oxygen, ACC is converted to ethylene by ACC oxidase (ACO). The ovals represent sets of endogenous and exogenous cues stimulating ethylene production. IAA, indol-3-acetic acid (Auxin); CK, cytokinin; BR, brassinosteroid; JA, jasmonic acid; ABA, abscisic acid.
Paper: Accumulation and Transport of 1-Aminocyclopropane-1-Carboxylic Acid (ACC) in Plants: Current Status, Considerations for Future Research and Agronomic Applications. Lisa Vanderstraeten, et al. Front Plant Sci. 2017;8:38. PMC5258695, F1
Pathway figure: Structural overview of ethylene biosynthesis
